PKD2 (polycystic kidney disease 2 (autosomal dominant))
Signalling relations curated in SPIKE. Organism: Homo sapiens.

Interacts with: DIAPH1 [PMID 18388856]; BCAP31 [PMID 19153608]